Organism: Mycobacterium bovis (strain ATCC BAA-935 / AF2122/97)

Member: Ribulose-phosphate 3-epimerase, gene rpe (BQ2027_MB1443), UniProt P65761, EC 5.1.3.1
  D-ribulose 5-phosphate = D-xylulose 5-phosphate [RHEA:13677]
  Cofactors: a divalent metal cation
  Evidence for the pathway: by sequence model

Pathway: Carbohydrate degradation in Mycobacterium bovis (strain ATCC BAA-935 / AF2122/97).
